Pathway figure: Human GDPD3 overexpression promotes liver steatosis by increasing lysophosphatidic acid production and fatty acid uptake
Paper: Human GDPD3 overexpression promotes liver steatosis by increasing lysophosphatidic acid production and fatty acid uptake. Chia-Chi C. Key, et al. J Lipid Res. 2020 Jul;61(7):1075-1086. PMC7328041, F1
Candidate Homo sapiens genes, from OCR of the figure and alias matching: PPAT, GPAM, TMED7, LINC01194, GDPD3, DGAT1

Caption: Glycerol phosphate pathway for de novo TAG synthesis. DGAT, DAG acyltransferase; FATP, fatty acid transporter protein.
